Atrazine
organism not stated, Comparative Toxicogenomics Database, MeSH D001280

Atrazine results in increased activity of protein:
- HR96 (PMID 28542405)
